Type: synthetic organic

Targets:
Nav1.2 [SCN2A] (inhibitor, inhibition; pIC50 6.2; human; PMID 31012583)
Nav1.5 [SCN5A] (inhibitor, inhibition; pIC50 7.1; human; PMID 31012583)
Nav1.6 [SCN8A] (inhibitor, inhibition; pIC50 6.8; human; PMID 31012583)
Nav1.7 [SCN9A] (inhibitor, inhibition; pIC50 7.3; human; PMID 31012583)
Nav1.8 [SCN10A] (inhibitor, inhibition; pIC50 5.3; human; PMID 31012583)

Ligand: funapide